Ortholog: 30S ribosomal protein 3
KEGG ortholog K19032
Symbol: PSRP3

[Pathways]
  Ribosome (map03010)

[Functional classification]
  KEGG Orthology (KO) > Brite Hierarchies > Protein families: genetic information processing > Ribosome
  Ribosome > Ribosomal proteins > Mitochondria/ Chloroplast > Small subunit
  Ribosome > Ribosomal proteins > Bacteria > Small subunit
  Ribosomal proteins [br01610.html] > Ribosomal proteins in prokaryotes and eukaryotes

[Genes in model organisms]
  Arabidopsis thaliana (thale cress): PSRP3/1, PSRP3/2
  Oryza sativa japonica (Japanese rice): 4336056
  Synechocystis sp. PCC 6803: slr0923

[References]
  Tiller N et al. The plastid-specific ribosomal proteins of Arabidopsis thaliana can be divided into non-essential proteins and genuine ribosomal proteins. Plant J 69:302-16 (2012) PMID:21923745
